20(S)-ginsenoside Rg3 (cpd23239) in ModelSEED biochemistry

formula C42H72O13, charge 0, mass 784.0; SMILES CC(C)=CCCC(C)(O)[C@H]1CC[C@]2(C)[C@@H]1[C@H](O)C[C@@H]1[C@@]3(C)CC[C@H](O[C@@H]4O[C@H](CO)[C@@H](O)[C@H](O)[C@H]4O[C@@H]4O[C@H](CO)[C@@H](O)[C@H](O)[C@H]4O)C(C)(C)[C@@H]3CC[C@]12C; InChIKey RWXIFXNRCLMQCD-JBVRGBGGSA-N

Synonyms: (20S)-ginsenoside Rg3; (20S)-propanaxadiol; (3beta,12beta)-12,20-dihydroxydammar-24-en-3-yl 2-O-beta-D-glucopyranosyl-beta-D-glucopyranoside; 20(S)-propanaxidiol; 20S-propanaxadiol; Ginsenoside Rg3; dammar-24-ene-12beta,20-diol, 3-beta-((2-O-beta-D-glucopyranosyl-beta-D-glucopyransoyl)oxy)-; ginsenoside Rg3

KEGG C20778; MetaCyc CPD-12102; ChEBI 67991

Formed in:
- H2O + ginsenoside Rd => beta-D-Glucose + 20(S)-ginsenoside Rg3 (rxn21429, EC 2.3.1.-)
- H2O + ginsenoside Rd => D-Glucose + 20(S)-ginsenoside Rg3 (rxn44793)
- UDP-glucose + ginsenoside Rh2 <=> UDP + H+ + 20(S)-ginsenoside Rg3 (rxn45220)
- 2 H2O + ginsenoside Rb1 => 2 D-Glucose + 20(S)-ginsenoside Rg3 (rxn47164, EC 3.2.1.192)
- UDP-glucose + (20S)-ginsenoside Rh2 <=> UDP + H+ + 20(S)-ginsenoside Rg3 (rxn54388)
Consumed in:
- H2O + 20(S)-ginsenoside Rg3 <=> beta-D-Glucose + ginsenoside Rh2 (rxn21431, EC 2.3.1.-)
- UDP-glucose + 20(S)-ginsenoside Rg3 <=> UDP + H+ + ginsenoside Rd (rxn43542)
- 2 H2O + 20(S)-ginsenoside Rg3 => 2 D-Glucose + Protopanaxadiol (rxn47079)
- H2O + 20(S)-ginsenoside Rg3 => D-Glucose + ginsenoside Rh2 (rxn48498)
- 2 H2O + 20(S)-ginsenoside Rg3 => 2 D-Glucose + (20S)-protopanaxadiol (rxn51238)
- H2O + 20(S)-ginsenoside Rg3 => D-Glucose + (20S)-ginsenoside Rh2 (rxn54602)